Signed pathway graph from Reactome. Organism: Homo sapiens.

BAD:BCL-2 is a complex of BAD, BCL2
BAD:BCL-xl is a complex of BAD, BCL2L1
PUMA:Bcl-2 complex is a complex of BCL2, BBC3
PUMA:Bcl-XL complex is a complex of BCL2L1, BBC3
tBID:BCL-xl is a complex of BCL2L1, BID
tBID:BCL-2 is a complex of BCL2, BID
NOXA:BCL2 is a complex of BCL2, PMAIP1
NOXA:BCL-xl is a complex of BCL2L1, PMAIP1
BIM:BCL2 is a complex of UniProt:O43521-1 BCL2L11, BCL2
BIM:BCL-xl is a complex of UniProt:O43521-1 BCL2L11, BCL2L1

Genes (7): BAD, BBC3, BCL2, BCL2L1, BCL2L11, BID, PMAIP1

Pathway: BH3-only proteins associate with and inactivate anti-apoptotic BCL-2 members